Ortholog: general transcription factor 3C polypeptide 5 (transcription factor C subunit 1)
KEGG ortholog K15202
Symbol: GTF3C5, TFC1

## Functional classification
KEGG Orthology (KO) > Brite Hierarchies > Protein families: genetic information processing > Transcription machinery
Transcription machinery > Eukaryotic type > RNA polymerase III system > Basal transcription factors > TFIIIC
Transcription machinery > Eukaryotic type > RNA polymerase III system > Basal transcription factors > TFIIIC, fungi type

## Genes in model organisms
Homo sapiens (human): GTF3C5
Mus musculus (house mouse): Gtf3c5
Drosophila melanogaster (fruit fly): l(2)37Cd
Caenorhabditis elegans (nematode): tftc-5
Saccharomyces cerevisiae (budding yeast): TFC1
Arabidopsis thaliana (thale cress): AT3G49410, AT5G24450
Rattus norvegicus (rat): Gtf3c5
Danio rerio (zebrafish): gtf3c5
Schizosaccharomyces pombe (fission yeast): sfc1
Oryza sativa japonica (Japanese rice): 4323940

## References
Jourdain S et al. The tau95 subunit of yeast TFIIIC influences upstream and downstream functions of TFIIIC.DNA complexes. J Biol Chem 278:10450-7 (2003) doi:10.1074/jbc.M213310200
Hsieh YJ et al. Cloning and characterization of two evolutionarily conserved subunits (TFIIIC102 and TFIIIC63) of human TFIIIC and their involvement in functional interactions with TFIIIB and RNA polymerase III. Mol Cell Biol 19:4944-52 (1999) doi:10.1128/MCB.19.7.4944
